Reaction: H2O + Adenosine 2'-phosphate <-> Phosphate + Adenosine (SABIO-RK)

Bos taurus: inositol-phosphate phosphatase (EC 3.1.3.25), IMPA1 (P20456). Source: Purification and properties of myo-inositol-1-phosphatase from bovine brain (PMID 2845918).
  Adenosine 2'-phosphate + H2O => Adenosine + Phosphate; tissue brain; cofactor Mg2+; rate law Michaelis-Menten; pH 8, 37 °C; concentration(Mg2+) 0.002 M, Km(Adenosine 2'-phosphate) 0.00058 M, concentration(Adenosine 2'-phosphate) 0 to 0.004 M
  H2O + Adenosine 2'-phosphate => Adenosine + Phosphate; tissue brain; inhibited by Li+; cofactor Mg2+; rate law Uncompetitive inhibition; pH 8, 37 °C; concentration(Li+) 0 to 0.005 M, concentration(Adenosine 2'-phosphate) 0.0002 to 0.002 M, Ki(Li+) 0.0017 ± 0.00012 M, concentration(Mg2+) 0.002 M
Escherichia coli: Phosphoric monoester hydrolases (EC 3.1.3), cca (P06961). Source: The HD domain of the Escherichia coli tRNA nucleotidyltransferase has 2',3'-cyclic phosphodiesterase, 2'-nucleotidase, and phosphatase activities (PMID 15210699).
  Adenosine 2'-phosphate + H2O => Adenosine + Phosphate; activated by Ni2+; rate law Michaelis-Menten; recombinant; pH 7.5, 37 °C; kcat/Km(Adenosine 2'-phosphate) 4070 M^-1 s^-1, Km(Adenosine 2'-phosphate) 0.00076 ± 0.00013 M, concentration(Adenosine 2'-phosphate) 0.0001 to 0.01 M, Vmax 6.183e-05 ± 2.833e-06 mol s^-1 g^-1, concentration(Ni2+) 0.0006 M, kcat 3.09 ± 0.14 s^-1
  H2O + Adenosine 2'-phosphate => Phosphate + Adenosine; activated by Mg2+; inhibited by tRNA; concentration(tRNA) 1.56e-08 M, concentration(Adenosine 2'-phosphate) 0.001 M, concentration(Mg2+) 0 to 0.01 M, Kd(Mg2+) 0.00024 ± 0.0001 M
  Adenosine 2'-phosphate + H2O => Phosphate + Adenosine; rate law Michaelis-Menten; recombinant; pH 7, 37 °C; Km(Adenosine 2'-phosphate) 0.00069 M, concentration(Adenosine 2'-phosphate) 0 to 0.004 M
  Adenosine 2'-phosphate + H2O => Phosphate + Adenosine; inhibited by tRNA; rate law Competitive inhibition; recombinant; pH 7, 37 °C; concentration(Adenosine 2'-phosphate) 0 to 0.004 M, Km(Adenosine 2'-phosphate) 0.00206 M, concentration(tRNA) 1.6e-09 M
  Adenosine 2'-phosphate + H2O => Phosphate + Adenosine; inhibited by tRNA; rate law Competitive inhibition; recombinant; pH 7, 37 °C; concentration(Adenosine 2'-phosphate) 0 to 0.004 M, Km(Adenosine 2'-phosphate) 0.00421 M, concentration(tRNA) 4.8e-09 M
  H2O + Adenosine 2'-phosphate => Adenosine + Phosphate; activated by Ni2+; inhibited by tRNA; rate law Competitive inhibition; recombinant; pH 7, 37 °C; concentration(Adenosine 2'-phosphate) 0.001 M, concentration(Ni2+) 0.0001 M, concentration(tRNA) 0 to 3e-08 M, Ki(tRNA) 1.08e-09 M
Lilium longiflorum: inositol-phosphate phosphatase (EC 3.1.3.25). Source: myo-Inositol-1-Phosphatase from the Pollen of Lilium longiflorum Thunb (PMID 16662572).
  H2O + Adenosine 2'-phosphate => Adenosine + Phosphate; tissue pollen; cofactor Mg2+; pH 8.5, 37 °C; concentration(Mg2+) 0.004 M, Km(Adenosine 2'-phosphate) 0.00158 M
Lupinus luteus: acid phosphatase (EC 3.1.3.2). Source: Purification and characterization of acid phosphatase from yellow lupin (Lupinus luteus) seeds (PMID 9300805).
  Adenosine 2'-phosphate + H2O => Adenosine + Phosphate; tissue seed; rate law Michaelis-Menten; recombinant; pH 5.4, 30 °C; Vmax/Km(Adenosine 2'-phosphate) 3.25 katal M^-1 g^-1, Km(Adenosine 2'-phosphate) 0.00408 ± 0.0004 M, Vmax 0.01327 ± 0.00065 katal g^-1
Rattus norvegicus: inositol-phosphate phosphatase (EC 3.1.3.25), Impa1 (P97697). Source: Purification and properties of myo-inositol-1-phosphatase from rat brain (PMID 2999094).
  Adenosine 2'-phosphate + H2O => Phosphate + Adenosine; tissue brain; rate law Michaelis-Menten; pH 7.4, 37 °C; Km(Adenosine 2'-phosphate) 0.00019 M
Rattus norvegicus: nucleotidase (EC 3.1.3.31). Source: Purification and properties of an acid nucleotidase from rat liver lysosomes (PMID 5699060).
  Adenosine 2'-phosphate + H2O => Phosphate + Adenosine; tissue liver; rate law Michaelis-Menten; pH 4.8, 37 °C; concentration(Adenosine 2'-phosphate) 0.000125 to 0.001 M, concentration(unknown compound) 0.0015 mg/ml, Km(Adenosine 2'-phosphate) 0.00058 M
Rattus norvegicus: protein-tyrosine-phosphatase (EC 3.1.3.48). Source: Phosphotyrosine phosphatase: a novel phosphatase specific for phosphotyrosine, 2'-AMP and p-nitrophenylphosphate in rat brain (PMID 2440857).
  Adenosine 2'-phosphate + H2O => Phosphate + Adenosine; tissue brain; cofactor Mn2+; rate law Michaelis-Menten; pH 8.6, 37 °C; concentration(Adenosine 2'-phosphate) 0 to 0.001 M, Km(Adenosine 2'-phosphate) 0.00014 M, concentration(Mn2+) 0.0005 M
  Adenosine 2'-phosphate + H2O => Adenosine + Phosphate; tissue brain; cofactor Mn2+; rate law Michaelis-Menten; pH 7.4, 37 °C; concentration(Mn2+) 0.0005 M, concentration(Adenosine 2'-phosphate) 0 to 0.001 M, Km(Adenosine 2'-phosphate) 7e-05 M
  Adenosine 2'-phosphate + H2O => Phosphate + Adenosine; tissue brain; inhibited by Zn2+; cofactor Mn2+; concentration(Adenosine 2'-phosphate) 0.001 M, IC50(Zn2+) 5e-05 M, concentration(Zn2+) 2.5e-05 to 0.0005 M, concentration(Mn2+) 0.0005 M
  H2O + Adenosine 2'-phosphate => Adenosine + Phosphate; tissue brain; inhibited by AMP; cofactor Mn2+; rate law Competitive inhibition; pH 8.6, 37 °C; concentration(Mn2+) 0.0005 M, Ki(AMP) 3.2e-05 M, concentration(Adenosine 2'-phosphate) 0.001 M
  H2O + Adenosine 2'-phosphate => Phosphate + Adenosine; tissue brain; inhibited by GMP; cofactor Mn2+; rate law Competitive inhibition; pH 8.6, 37 °C; concentration(Adenosine 2'-phosphate) 0.001 M, concentration(Mn2+) 0.0005 M, Ki(GMP) 1.7e-05 M
  H2O + Adenosine 2'-phosphate => Adenosine + Phosphate; tissue brain; inhibited by IMP; cofactor Mn2+; rate law Competitive inhibition; pH 8.6, 37 °C; concentration(Adenosine 2'-phosphate) 0.001 M, concentration(Mn2+) 0.0005 M, Ki(IMP) 3.5e-05 M